sparfloxacin
Homo sapiens, Comparative Toxicogenomics Database, MeSH C061363

Effects on cell and tissue processes:
- sparfloxacin results in increased response to UV-A, in Keratinocytes, Cell Line (PMID 17141480)
- [sparfloxacin results in increased response to UV-A] which results in increased activity of CASP3 protein, in Keratinocytes, Cell Line (PMID 17141480)
